Relations of Homo sapiens HMBS in KEGG, through Pathway Commons
The pairs below are inferred automatically from reactions and complexes. Any citations are for those, not for the pair itself.

HMBS catalyses a step that follows the step catalysed by AOC1; DDO; GMPR; GMPR2; KYAT3; NIT2.
HMBS catalyses a step that precedes the step catalysed by GLDC.